Reaction: beta-D-Fructose 6-phosphate + ATP <-> ADP + D-Fructose 2,6-bisphosphate (SABIO-RK)
Pathways: Fructose and mannose metabolism; Metabolic pathways
KEGG Reaction: R02732